# Adenylyl-[sulfur-carrier protein]
KEGG compound C15813
Also called: [Sulfur-carrier protein]-Gly-Gly-AMP

Properties
Formula: C14H19N7O9PR

Reactions
Sulfur-carrier protein + ATP <=> Adenylyl-[sulfur-carrier protein] + Diphosphate (R07459, EC 2.7.7.73, 2.7.7.80)
[Enzyme]-S-sulfanylcysteine + Adenylyl-[sulfur-carrier protein] + Reduced acceptor <=> AMP + Thiocarboxy-[sulfur-carrier protein] + [Enzyme]-cysteine + Acceptor (R07461, EC 2.8.1.11, 2.8.1.4)

Pathways
Thiamine metabolism (map00730)
Metabolic pathways (map01100)
Biosynthesis of cofactors (map01240)

Modules
Thiamine biosynthesis, prokaryotes, AIR (+ DXP/tyrosine) => TMP/TPP (M00127)
Thiamine biosynthesis, prokaryotes, AIR (+ DXP/glycine) => TMP/TPP (M00895)

Comment
Generic compound in reaction hierarchy

Cross-references
PubChem: 47205138
ChEBI: 80101
